Organism: Escherichia coli K-12 MG1655
Source: RegulonDB 14.5
Location: 58474-59279, forward strand
Promoter sequences: the transcription start is the capital letter

Genes in order:
1. yabP (b0056): putative uncharacterized protein YabP
2. yabQ (b0057): protein YabQ

Transcription units:
- yabP, yabQ. Weak evidence.

Operon: yabPQ
